Curated chemical-gene interactions, Comparative Toxicogenomics Database
Organism: Mus musculus

The compound affects the expression of mRNA:
- Apex1, Ogg1 (PMID 23793613)

The compound results in increased expression of mRNA:
- Trp53 (PMID 23793613)

Effects on cell and tissue processes:
- the compound results in increased cellular response to DNA damage stimulus, in Bone Marrow (PMID 23793613)
- the compound results in increased detection of oxidative stress, in Bone Marrow (PMID 23793613)

Compound: beryllium chloride (MeSH C032776)
